MNXR95717: Aldehyde dehydrogenase 2 methylbutanol NADP

Reaction: H(+) (MNXM1) + 2-methylbutanal (MNXM2604) + NADPH (MNXM738702) = 2-methylbutan-1-ol (MNXM5476) + NADP(+) (MNXM5)
Mass and charge balanced.
Compounds:
- H(+) (MNXM1; mnx:PROTON), H, charge 1, SMILES [H+]
- 2-methylbutanal (MNXM2604; chebi:16182), C5H10O, charge 0, SMILES CCC(C)C=O
- NADPH (MNXM738702; chebi:57783), C21H26N7O17P3, charge -4, SMILES NC(=O)C1=CN([C@@H]2O[C@H](COP(=O)([O-])OP(=O)([O-])OC[C@H]3O[C@@H](N4C=NC5=C4N=CN=C5N)[C@H](OP(=O)([O-])[O-])[C@@H]3O)[C@@H](O)[C@H]2O)C=CC1
- 2-methylbutan-1-ol (MNXM5476; chebi:48945), C5H12O, charge 0, SMILES CCC(C)CO
- NADP(+) (MNXM5; chebi:58349), C21H25N7O17P3, charge -3, SMILES NC(=O)C1=CC=C[N+]([C@@H]2O[C@H](COP(=O)([O-])OP(=O)([O-])OC[C@H]3O[C@@H](N4C=NC5=C4N=CN=C5N)[C@H](OP(=O)([O-])[O-])[C@@H]3O)[C@@H](O)[C@H]2O)=C1
EC numbers: 1.1.1.2 (alcohol dehydrogenase (NADP(+))); 1.1.1.21 (aldose reductase)

The same reaction in each source database:
- BiGG ALCD22yi (Aldehyde dehydrogenase 2 methylbutanol NADP): Nicotinamide adenine dinucleotide phosphate + 2 methyl 1 butanol C5H12O = H+ + Nicotinamide adenine dinucleotide phosphate - reduced + 2 methylbutyraldehyde C5H10O
- Rhea 84375: 2-methylbutan-1-ol + NADP(+) = 2-methylbutanal + NADPH + H(+)
- SABIO-RK 10156: H+ + NADPH + 2-Methylbutanal = NADP+ + 2-Methylbutanol
- ModelSEED rxn13223 (aldehyde dehydrogenase (2-methylbutanol, NADP); ALCD22yi): NADPH + H+ + 2-Methylbutanal = NADP + 2-methyl-1-butanol
